Caption: Hypothetical model of the molecular mechanism of the flavonoid metabolic pathway in the red Jingnong6 and the black AG118.
Paper: VaSDC1 Is Involved in Modulation of Flavonoid Metabolic Pathways in Black and Red Seed Coats in Adzuki Bean (Vigna angularis L.). Liwei Chu, et al. Front Plant Sci. 2021;12:679892. PMC8350769, F6
Pathway figure: VaSDC1 Is Involved in Modulation of Flavonoid Metabolic Pathways in Black and Red Seed Coats in Adzuki Bean (Vigna angularis L.)
